D-xylose degradation I (MetaCyc pathway; reactions matched in BKMS-react)

- ribulokinase (EC 2.7.1.16) [Escherichia coli K-12 araB; Bacillus subtilis subsp. subtilis str. 168 araB]; xylulokinase (EC 2.7.1.17) [Homo sapiens XYLB; Mus musculus Xylb; Saccharomyces cerevisiae S288C XKS1; Escherichia coli K-12 xylB; Arabidopsis thaliana XK2; Bacillus subtilis subsp. subtilis str. 168 xylB]: ATP + D-xylulose = ADP + D-xylulose 5-phosphate
   note: natural substrates
   ids: KEGG R01639; MetaCyc XYLULOKIN-RXN; SABIO-RK 1779; BRENDA BR48062
- xylose isomerase (EC 5.3.1.5) [Escherichia coli K-12 xylA; Arabidopsis thaliana XYLA; Bacillus subtilis subsp. subtilis str. 168 xylA]: alpha-D-Xylose <=> alpha-D-Xylulofuranose
   note: natural substrates
   ids: MetaCyc XYLISOM-RXN
Gene names in square brackets are Swiss-Prot proteins with that EC number.